4-amino-4-deoxy-alpha-L-arabinose undecaprenyl phosphate biosynthesis in Escherichia coli (strain SE11)

Class: Glycolipid biosynthesis

Sub-pathway: 4-amino-4-deoxy-alpha-L-arabinose undecaprenyl phosphate from UDP-4-deoxy-4-formamido-beta-L-arabinose and undecaprenyl phosphate
Step 1 of 2: Undecaprenyl-phosphate 4-deoxy-4-formamido-L-arabinose transferase, gene arnC (ECSE_2513), UniProt B6I7J7, EC 2.4.2.53
  UDP-4-deoxy-4-formamido-beta-L-arabinose + di-trans,octa-cis-undecaprenyl phosphate = 4-deoxy-4-formamido-alpha-L-arabinopyranosyl di-trans,octa-cis-undecaprenyl phosphate + UDP [RHEA:27722]
  Location: Cell inner membrane; Multi-pass membrane protein
  Evidence for the pathway: by sequence model
Step 2 of 2: Probable 4-deoxy-4-formamido-L-arabinose-phosphoundecaprenol deformylase ArnD, gene arnD (ECSE_2515), UniProt B6I7J9, EC 3.5.1.n3
  4-deoxy-4-formamido-alpha-L-arabinopyranosyl di-trans,octa-cis-undecaprenyl phosphate + H2O = 4-amino-4-deoxy-alpha-L-arabinopyranosyl di-trans,octa-cis-undecaprenyl phosphate + formate [RHEA:27734]
  Evidence for the pathway: by sequence model
